SSH2: pathway-derived functional interactions
Reactome functional interaction network. Organism: Homo sapiens.

SSH2 is acted on by [expression control] PAX5.